Type: protein
Organism: Homo sapiens

Targets:
- [this protein] up-regulates Proliferation (phenotype) (indirect). PMID 24183681
- [this protein] down-regulates Differentiation (phenotype) (indirect). PMID 24183681
- [this protein] up-regulates the activity of CTNNB1 by binding. PMID 17875931, PMID 24970928
- [this protein] up-regulates the quantity of DICER1 by transcriptional regulation. PMID 22689055

Regulator: SOX4
Identifier: Q06945
Protein name: Transcription factor SOX-4